Pathway figure: Mechanical stimuli on immune cells in the brain tumor microenvironment
Paper: Mechanical regulation of microenvironment remodeling in brain tumors: from mechanism to therapy. Heng Fan, et al. J Neuroinflammation. 2026;23(NA). PMC13326260, F5
Text mining of the figure suggests these Homo sapiens genes: CX3CL1, CTLA4, IFNG, CCL2, COL6A1, IL4, TRPV2

Caption: Effects of mechanical stimuli on immune cells in the brain tumor microenvironment. Mechanical cues including ECM stiffness, interstitial flow, hydrostatic pressure and shear stress influence the function of diverse immune cell types. a ECM stiffness activates astrocyte Piezo1–Ca2+ signaling, suppressing pro-inflammatory cytokine secretion. ECM HA enhances astrocyte oxygen consumption and HIF-1α expression. The combined effects shown in this figure represent a hypothesized integration of separately validated mechanisms. b ECM stiffness promotes microglial YAP nuclear localization, increasing IL-10 and reducing IL-6 production. Interstitial fluid flow enhances microglial CCL2 secretion, promoting glioma proliferation and stemness. The combined effects shown in this figure represent a hypothesized integration of separately validated mechanisms. c ECM stiffness activates macrophage TGF-β-Smad signaling, driving ARG1-dependent arginine metabolism and suppressing CD8+ T cell function. ECM stiffness can also bias macrophage towards M2 polarization and further inhibiting CD8+ T cell activity. The combined effects shown in this figure represent a hypothesized integration of separately validated mechanisms. d ECM stiffness suppresses CD8+ T cell activation and reduce cytokine production, while enhancing Treg induction and immunosuppressive function. The combined effects shown in this figure represent a hypothesized integration of separately validated mechanisms. e Shear force induces neutrophil Piezo1-mediated Ca2+ influx to promote NETosis, which has been reported to enhance glioma progression in other studies [89, 90]. This should be considered a hypothesized sequential mechanism supported by separate lines of evidence, as the integrated causal pathway has not been directly tested in a single study. f Hydrostatic pressure activates TRPV2-mediated Ca2+ influx in mast cells, inducing degranulation and histamine release. COL6A1 stimulates integrinβ1-FAK-YAP signaling in ECs to promote claudin-5 degradation (not shown in this figure) [57], increasing barrier permeability, MDM infiltration and glioma chemoresistance. NETosis, neutrophil extracellular trap formation; ECs, endothelial cells
